Casp3 (MGI:MGI:107739)
Organism: Mus musculus
Type: Gene Ontology causal activity model

Annotated activities:
- Casp3 has aspartic-type endopeptidase activity; input Bcl2l1 [direct assay: PMID 15231831]
- Casp3 has aspartic-type endopeptidase activity; input Nek5 [direct assay: PMID 23727203]
- Casp3 has cyclin-dependent protein serine/threonine kinase inhibitor activity [mutant phenotype: PMID 12970760]
- Casp3 has cysteine-type endopeptidase activity [direct assay: PMID 12124386, PMID 14657025, PMID 15456877, PMID 16183742, PMID 24378336]
- Casp3 has cysteine-type peptidase activity; occurs in embryo [direct assay: PMID 17544522]
- Casp3 acts causally upstream of or within cell fate commitment (occurs in embryo) [mutant phenotype: PMID 15068794]
- Casp3 acts causally upstream of or within obsolete response to organic substance [direct assay: PMID 17475835]
- Casp3 acts causally upstream of or within keratinocyte differentiation (occurs in embryo; results in acquisition of features of keratinocyte) [mutant phenotype: PMID 15068794]
- Casp3 acts causally upstream of or within negative regulation of cyclin-dependent protein serine/threonine kinase activity [mutant phenotype: PMID 12970760]
- Casp3 acts causally upstream of or within apoptotic process (occurs in epithelial cell; occurs in uterus) [direct assay: PMID 17901126]
- Casp3 acts causally upstream of or within apoptotic process (occurs in fibroblast) [direct assay, mutant phenotype: PMID 12847083, PMID 16469926]
- Casp3 acts causally upstream of or within DNA damage response (occurs in telencephalon; occurs in neuron) [direct assay: PMID 11092819]
- Casp3 acts causally upstream of or within sensory perception of sound [mutant phenotype: PMID 11374883]
- Casp3 acts causally upstream of or within heart development (results in development of heart atrium) [genetic interaction: PMID 16469926]
- Casp3 acts causally upstream of or within neuron apoptotic process (occurs in peripheral nervous system) [mutant phenotype: PMID 11549719]
- Casp3 acts causally upstream of or within protein processing [direct assay: PMID 15231831]
- Casp3 acts causally upstream of or within apoptotic signaling pathway [direct assay: PMID 16183742]
- Casp3 acts in apoptotic process [direct assay: PMID 24378336]
- Casp3 acts causally upstream of or within negative regulation of apoptotic process [sequence orthology: GO_REF:0000008]
- Casp3 acts causally upstream of or within obsolete cellular response to organic substance [direct assay: PMID 12606450]
- Casp3 acts causally upstream of or within negative regulation of cell cycle [mutant phenotype: PMID 12970760]
- Casp3 acts causally upstream of or within execution phase of apoptosis [direct assay: PMID 12124386, PMID 12954857, PMID 15456877]
- Casp3 acts causally upstream of or within proteolysis [automatically integrated combinatorial: PMID 12819136]
- Casp3 acts causally upstream of or within response to wounding [direct assay: PMID 14507967]
- Casp3 acts causally upstream of or within heart development (results in development of heart ventricle) [genetic interaction: PMID 16469926]
- Casp3 acts causally upstream of or within glial cell apoptotic process (occurs in dorsal root ganglion) [mutant phenotype: PMID 11549719]
- Casp3 acts causally upstream of or within negative regulation of activated T cell proliferation [mutant phenotype: PMID 12970760]
- Casp3 acts causally upstream of or within neuron apoptotic process (occurs in neuron) [direct assay: PMID 15231831]
- Casp3 acts causally upstream of or within B cell homeostasis [mutant phenotype: PMID 12970760]
- Casp3 acts causally upstream of or within neuron apoptotic process [direct assay, genetic interaction, mutant phenotype: PMID 10479688, PMID 10618441, PMID 12427836]
- Casp3 acts causally upstream of or within neurotrophin TRK receptor signaling pathway [sequence orthology: PMID 23954828]
- Casp3 acts causally upstream of or within negative regulation of B cell proliferation [mutant phenotype: PMID 12970760]
- Casp3 acts causally upstream of or within execution phase of apoptosis (occurs in fibroblast) [genetic interaction: PMID 16469926]
- Casp3 acts causally upstream of or within response to UV [direct assay, genetic interaction: PMID 11092819, PMID 16469926]
- Casp3 acts causally upstream of or within apoptotic process [mutant phenotype: PMID 12970760, PMID 9512515]
- Casp3 acts causally upstream of or within execution phase of apoptosis (occurs in peripheral nervous system) [mutant phenotype: PMID 11549719]
- Casp3 acts causally upstream of or within glial cell apoptotic process (occurs in trigeminal ganglion) [mutant phenotype: PMID 11549719]
- Casp3 acts causally upstream of or within T cell homeostasis [mutant phenotype: PMID 12970760]
- Casp3 has peptidase activity [automatically integrated combinatorial, direct assay, mutant phenotype, sequence orthology: GO_REF:0000008, PMID 12427836, PMID 12819136, PMID 12954857, PMID 12970760, PMID 13679151, PMID 14561754]
- Casp3 has peptidase activity; input App; occurs in neuron; occurs in trigeminal ganglion [mutant phenotype: PMID 11549719]
- Casp3 has peptidase activity; input App; occurs in dorsal root ganglion; occurs in neuron [mutant phenotype: PMID 11549719]
- Casp3 has peptidase activity; occurs in fibroblast [mutant phenotype: PMID 16469926]
Other statements:
- Casp3 (located in cytoplasm) [direct assay: PMID 12477715]
- Casp3 (located in cytoplasm) [direct assay: PMID 23861879]
- Casp3 (located in cytoplasm) [direct assay: PMID 25139234]
- Casp3 (located in nucleus) [direct assay: PMID 22358842]